Purine and Pyrimidine Biosynthesis in Plasmodium cynomolgi strain B
Subsystem of iAM_Pc455, a genome-scale metabolic model of Plasmodium cynomolgi strain B. It holds 14 reactions and 14 genes.
The model file names no subsystems; reactions are grouped by the subsystem or pathway that their identifiers have in BiGG, VMH, KEGG or MetaCyc, so a group may be only a fragment of its pathway.

1. Aspartate carbamoyltransferase, EC 2.1.3.2
   L-Aspartate + Carbamoyl phosphate -> N-Carbamoyl-L-aspartate + H+ + Phosphate  (cytosol)
   Genes: PCYB_121890

2. Dihydroorotase, EC 3.5.2.3
   (S)-Dihydroorotate + H2O <-> N-Carbamoyl-L-aspartate + H+  (cytosol)
   Genes: PCYB_124210

3. CTP synthase (glutamine), EC 6.3.4.2
   ATP + L-Glutamine + H2O + UTP -> ADP + CTP + L-Glutamate + 2 H+ + Phosphate  (cytosol)
   Genes: PCYB_134650

4. Orotate phosphoribosyltransferase, EC 2.4.2.10
   Orotidine 5'-phosphate + Diphosphate <-> Orotate + 5-Phospho-alpha-D-ribose 1-diphosphate  (cytosol)
   Genes: PCYB_061750 or PCYB_102890

5. 3  5  cyclic nucleotide phosphodiesterase, EC 3.1.4.17
   3 5 Cyclic dAMP + H2O -> DAMP + H+  (cytosol)
   Genes: PCYB_143070 or PCYB_124450 or PCYB_146470

6. 3  5  cyclic nucleotide phosphodiesterase
   3 5 Cyclic IMP + H2O -> H+ + IMP  (cytosol)
   Genes: PCYB_143070 or PCYB_124450 or PCYB_146470

7. IMP dehydrogenase, EC 1.1.1.205
   H2O + IMP + NAD+ -> H+ + NADH + Xanthosine 5'-phosphate  (cytosol)
   Genes: PCYB_072830

8. GMP synthase, EC 6.3.5.2
   ATP + L-Glutamine + H2O + Xanthosine 5'-phosphate -> AMP + L-Glutamate + GMP + 2 H+ + Diphosphate  (cytosol)
   Genes: PCYB_082240

9. Adenylosuccinate synthase, EC 6.3.4.4
   L-Aspartate + GTP + IMP -> N6-(1,2-Dicarboxyethyl)-AMP + GDP + 2 H+ + Phosphate  (cytosol)
   Genes: PCYB_112580

10. Adenylsuccinate lyase, EC 4.3.2.2
   N6-(1,2-Dicarboxyethyl)-AMP <-> AMP + Fumarate  (cytosol)
   Genes: PCYB_042360

11. Adenylosuccinate lyase, EC 4.3.2.2
   (S)-2-[5-Amino-1-(5-phospho-D-ribosyl)imidazole-4-carboxamido]succinate <-> 5-Amino-1-(5-Phospho-D-ribosyl)imidazole-4-carboxamide + Fumarate  (cytosol)
   Genes: PCYB_042360

12. 3  5  cyclic nucleotide phosphodiesterase
   3 5 Cyclic CMP + H2O -> CMP + H+  (cytosol)
   Genes: PCYB_143070 or PCYB_124450 or PCYB_146470

13. Orotidine-5'-phosphate decarboxylase, EC 4.1.1.23
   H+ + Orotidine 5'-phosphate -> CO2 + UMP  (cytosol)
   Genes: PCYB_061750 or PCYB_102890

14. YUMP synthetase
   Alpha-D-Ribose 5-phosphate + Uracil <-> H2O + Pseudouridine 5 phosphate  (cytosol)
   Genes: PCYB_061230 or PCYB_133920